# Syringyl lignin
KEGG compound C15806

## Reactions
* Sinapyl alcohol <=> Syringyl lignin (R03919, EC 1.11.1.21, 1.11.1.7)

## Pathways
* Phenylpropanoid biosynthesis (map00940)
* Metabolic pathways (map01100)
* Biosynthesis of secondary metabolites (map01110)

## Cross-references
* PubChem: 47205131
* ChEBI: 64476
